A human signalling or metabolic network element (an asterisk marks a variant)

## Definition
E6 -| (STAT1+STAT2+IRF9)

## Steps
1. E6 (Alphapapillomavirus protein E6) inhibits (STAT1+STAT2+IRF9).

## Perturbants
K21807 (E6)  E6; HPV protein E6

## Genes
STAT1; signal transducer and activator of transcription 1 (GeneID 6772)
STAT2; signal transducer and activator of transcription 2 (GeneID 6773)
IRF9; interferon regulatory factor 9 (GeneID 10379)

Name of this network: HPV E6 to IFN signaling pathway
KEGG network element N00378, Homo sapiens
Type: Pathogen

## Network maps
Human papillomavirus (HPV) (nt06166)

## Pathways
Human papillomavirus infection (hsa05165)

## Diseases
Cervical cancer (H00030)

## References
Tummers B and Burg SH. High-risk human papillomavirus targets crossroads in immune signaling. Viruses 7:2485-506 (2015) doi:10.3390/v7052485
